Syt7 (MGI:MGI:1859545)
GO-CAM causal activity model. Organism: Mus musculus.

Annotated activities:
- Syt7 acts causally upstream of or within plasma membrane repair [PMID 12925704]
Other statements:
- Syt7 (located in lysosome) [PMID 12925704]